pheST
Bacillus subtilis 168, DBTBS 4.1

Genes
Genes Synonyms Direction Genome position Function COG ID
pheS
- 2929438..2930472 COG0016J
pheT
- 2927008..2929422 COG0072J

Operon evidence: Genome analysis
Reference: Brakhage AA, et al. (1990), Grundy FJ & Henkin TM (1993)
Comments: Transcripts starting about 1.0 kb upstream of the indicated promoter were also detected. These may correspond to a ysgA-pheST transcript. Based on homology, transcriptional readthrough is expected to occur at the stem-loop upstream of pheS if uncharged phenylalanyl tRNA binds to the T-box motif in the nascent mRNA transcript. The tRNA anticodon binds to the UUC codon in the sequence GCCUUCACC in the pheS leader mRNA.

Promoters

Binding factor Regulation Location Absolute position Binding seq.(cis-element) Experimental evidence
SigA Promoter -38:+5 2930786..2930828 AGTGTTGCGCCAAGCGTTGGATTTCTCTATAATAGAACATAAT Brakhage AA, et al. (1990): PE S1
TrnB-Phe Positive ND 2930551..2930589 AGTCTGTCTGAAATAAGGGTGGTACCGCGGCCACAACTC Grundy FG & Henkin TM (1993): HM
TrnD-Phe Positive ND 2930551..2930589 AGTCTGTCTGAAATAAGGGTGGTACCGCGGCCACAACTC Grundy FG & Henkin TM (1993): HM

Terminator

Terminator sequence Absolute position Position from stop codon Free energy [kcal/mol] Downstream of
TACCGCGGCCACAACTCGTCCCTTGTACAAGGGACGGGTTTTTTTTATTTTCC
              >>>>>>>>>>    <<<<<<<<<<
2930530..2930553
-1115..-1092
-17.8
pheS
TTAAGAGGCTGATAAAAAAGCTTGCAGAGAAATCTGCAAGCTTTTTTCTATGAACG
                   >>>>>>>>>    <<<<<<<<<
2926979..2927000
8..29
-18.8
pheT
